Reaction: (2R,3S)-iso(homo)2citrate (MNXM4151) = cis-(homo)2aconitate (MNXM5672) + H2O (WATER)
Mass and charge balanced.
Compounds:
- (2R,3S)-iso(homo)2citrate (MNXM4151; chebi:72722), C8H9O7, charge -3, SMILES O=C([O-])CCC[C@H](C(=O)[O-])[C@@H](O)C(=O)[O-]
- cis-(homo)2aconitate (MNXM5672; chebi:72710), C8H7O6, charge -3, SMILES O=C([O-])/C=C(/CCCC(=O)[O-])C(=O)[O-]
- H2O (WATER; mnx:WATER), H2O, charge 0, SMILES [H]O[H]

The same reaction in each source database:
- BiGG: (-)threo-iso(homo)2citrate = H2O H2O + Cis-(homo)2aconitate
- KEGG: cis-(Homo)2-aconitate + H2O <=> (-)-threo-Iso(homo)2-citrate
- MetaCyc: cis-dihomoaconitate + H2O => (-)threo-iso(homo)2citrate
- Rhea: cis-(homo)2aconitate + H2O = (2R,3S)-iso(homo)2citrate
- ModelSEED: H2O + cis-(homo)2aconitate = (-)threo-iso(homo)2citrate

Names: (-)-threo-iso(homo)2-citrate hydro-lyase; R213-RXN.c; cis-(homo)2aconitate hydrolase; methanogen homoaconitase
EC numbers: 4.2.1.114 (methanogen homoaconitase)
Source identifiers: BiGG CH2ACH, KEGG R10393, MetaCyc R213-RXN, Rhea 68416, ModelSEED rxn10468
MetaNetX MNXR96661
